Reaction: neopentalenolactone F [side 1] + H(+) [side 2] + ADP [side 2] + phosphate [side 2] = neopentalenolactone F [side 2] + ATP [side 2] + H2O [side 2]
Mass and charge balanced. Transport between compartments.

The same reaction in each source database:
- ModelSEED: H2O [inside] + ATP [inside] + neopentalenolactone F [inside] = ADP [inside] + Phosphate [inside] + H+ [inside] + neopentalenolactone F [outside]

Names: xenobiotic-transporting ATPase; 3.6.3.44-RXN.ce.metaexp.CPD-13624_CPD-13624; ATP phosphohydrolase (steroid-exporting); ATP phosphohydrolase (xenobiotic-exporting); MDR protein; P-glycoprotein; PDR protein; multidrug-resistance protein; pleiotropic-drug-resistance protein; steroid-transporting ATPase
EC numbers: 3.6.3.44 (Transferred entry: 7.6.2.2)
Source identifiers: ModelSEED rxn18751
MetaNetX MNXR175054
